Regulon: treR regulon
Organism: Bacillus subtilis 168
Source: SubtiWiki
transcription repressor (GntR family)
Regulator gene: transcriptional regulator (TreR-trehalose)
Function: regulation of trehalose utilization
Locus: BSU_07820

Repressed targets (3):
Operon treP-treA-treR
  - treP (BSU_07800), trehalose-specific PTS permease, EIIBC component
  - treA (BSU_07810), phospho-alpha-glucosidase
  - treR (BSU_07820), transcription repressor (GntR family)
